Carbon fixation in photosynthetic organisms in Corynebacterium striatum
Subsystem of iCstr1115FB23 (BioModels MODEL2304270002), a genome-scale metabolic model of Corynebacterium striatum. It holds 9 reactions and 12 genes.

reaction | equation | compartment | EC | gene rule | PMID
L-alanine transaminase | 2-Oxoglutarate + L-Alanine <-> L-Glutamate + Pyruvate | default | 2.6.1.2 | I6I72_RS08750 or dapC | -
Aspartate transaminase | 2-Oxoglutarate + L-Aspartate <-> L-Glutamate + Oxaloacetate | default | 2.6.1.1 | I6I72_RS08750 | -
Malate dehydrogenase | L-Malate + NAD+ <-> H+ + NADH + Oxaloacetate | default | 1.1.1.299, 1.1.1.37 | I6I72_RS10545 or I6I72_RS10845 or I6I72_RS13455 | -
Fructose-bisphosphate aldolase | D-Fructose 1,6-bisphosphate <-> Dihydroxyacetone phosphate + Glyceraldehyde 3-phosphate | default | 4.1.2.13 | fbaA | -
Triose-phosphate isomerase | Dihydroxyacetone phosphate <-> Glyceraldehyde 3-phosphate | default | 5.3.1.1 | tpiA | -
Glyceraldehyde-3-phosphate dehydrogenase | Glyceraldehyde 3-phosphate + NAD+ + Phosphate <-> 3-Phospho-D-glyceroyl phosphate + H+ + NADH | default | 1.2.1.12, 1.2.1.59 | gap or I6I72_RS02365 | -
Phosphoglycerate kinase | 3-Phospho-D-glycerate + ATP <-> 3-Phospho-D-glyceroyl phosphate + ADP | default | 2.7.2.3 | I6I72_RS00720 | -
Phosphoenolpyruvate carboxylase | CO2 + H2O + Phosphoenolpyruvate -> H+ + Oxaloacetate + Phosphate | default | 4.1.1.31 | ppc | -
Ribulose 5-phosphate 3-epimerase | D-Ribulose 5-phosphate <-> D-Xylulose 5-phosphate | default | 5.1.3.1 | rpe | -